Curated chemical-gene interactions, Comparative Toxicogenomics Database
Organism: Mus musculus

The compound results in decreased activity of protein:
- Rrm2 (PMID 22403396)

Compound: 3,4,5-trihydroxybenzamidoxime (MeSH C074761)
